MNXR201711: methoxylated aromatic compound--corrinoid protein Co-methyltransferase

Reaction: syringate (MNXM12975) + Co(I)-[methoxylated-aromatic-compound-specific corrinoid protein] (MNXM1563373) = methyl-Co(III)-[methoxylated-aromatic-compound-specific corrinoid protein] (MNXM1563374) + 3-O-methylgallate (MNXM2329)
Not balanced or not checked.
Compounds:
- syringate (MNXM12975; chebi:132111), C9H9O5, charge -1, SMILES COC1=CC(C(=O)[O-])=CC(OC)=C1O
- Co(I)-[methoxylated-aromatic-compound-specific corrinoid protein] (MNXM1563373; rheaG:18101)
- methyl-Co(III)-[methoxylated-aromatic-compound-specific corrinoid protein] (MNXM1563374; rheaG:18102)
- 3-O-methylgallate (MNXM2329; chebi:19950), C8H7O5, charge -1, SMILES COC1=CC(C(=O)[O-])=CC(O)=C1O
EC numbers: 2.1.1.382 (methoxylated aromatic compound--corrinoid protein Co-methyltransferase)

The same reaction in each source database:
- Rhea 72335: syringate + Co(I)-[methoxylated-aromatic-compound-specific corrinoid protein] + H(+) = 3-O-methylgallate + methyl-Co(III)-[methoxylated-aromatic-compound-specific corrinoid protein]
